RHEA:56712: phosphatidylglycerol--prolipoprotein diacylglyceryl transferase (part 1 of 3)

Enzyme classification: EC 2.5.1.145, phosphatidylglycerol--prolipoprotein diacylglyceryl transferase
Equation: L-cysteinyl-[prolipoprotein] + a 1,2-diacyl-sn-glycero-3-phospho-(1'-sn-glycerol) = an S-1,2-diacyl-sn-glyceryl-L-cysteinyl-[prolipoprotein] + sn-glycerol 1-phosphate + H(+)
Left side:
- L-cysteinyl-[prolipoprotein]: GENERIC:14679; reactive part L-cysteine residue (CHEBI:29950)
- a 1,2-diacyl-sn-glycero-3-phospho-(1'-sn-glycerol) [1,2-diacyl-sn-glycero-3-phospho-(1'-sn-glycerol)(1−)]: CHEBI:64716; formula C8H12O10PR2, charge -1; SMILES *C(=O)OC[C@H](COP(=O)([O-])OC[C@@H](O)CO)OC(*)=O
Right side:
- an S-1,2-diacyl-sn-glyceryl-L-cysteinyl-[prolipoprotein]: GENERIC:14680; reactive part an S-1,2-diacyl-sn-glyceryl-L-cysteine residue (CHEBI:140658)
- sn-glycerol 1-phosphate [sn-glycerol 1-phosphate(2−)]: CHEBI:57685; formula C3H7O6P, charge -2; SMILES O=P([O-])([O-])OC[C@@H](O)CO
- H(+) [hydron]: CHEBI:15378; formula H, charge 1; SMILES [H+]
Reaction SMILES (left to right): *N[C@@H](CS)C(*)=O.*C(=O)OC[C@H](COP(=O)([O-])OC[C@@H](O)CO)OC(*)=O>>*N[C@@H](CSC[C@@H](COC(*)=O)OC(*)=O)C(*)=O.O=P([O-])([O-])OC[C@@H](O)CO.[H+]
Status: approved, chemically balanced.
Gene Ontology function: GO:0008961 phosphatidylglycerol-prolipoprotein diacylglyceryl transferase activity
Cross-references: EcoCyc RXN0-20; MetaCyc RXN0-20

Enzymes curated in Swiss-Prot (536 proteins, 533 organisms):
- Escherichia coli (strain K12): lgt, Phosphatidylglycerol--prolipoprotein diacylglyceryl transferase (P60955; experimental; PMID:26729647, PMID:7896715, PMID:8051048)
- Salmonella typhimurium (strain LT2 / SGSC1412 / ATCC 700720): lgt, Phosphatidylglycerol--prolipoprotein diacylglyceryl transferase (P60959; experimental; PMID:8051048)
- Acaryochloris marina (strain MBIC 11017): lgt, Phosphatidylglycerol--prolipoprotein diacylglyceryl transferase (B0BZB1; by sequence model)
- Acidiphilium cryptum (strain JF-5): lgt, Phosphatidylglycerol--prolipoprotein diacylglyceryl transferase (A5FVL8; by sequence model)
- Acinetobacter baumannii (strain AB0057): lgt, Phosphatidylglycerol--prolipoprotein diacylglyceryl transferase (B7I4U3; by sequence model)
- Acinetobacter baumannii (strain AB307-0294): lgt, Phosphatidylglycerol--prolipoprotein diacylglyceryl transferase (B7H0P1; by sequence model)
- Acinetobacter baumannii (strain ACICU): lgt, Phosphatidylglycerol--prolipoprotein diacylglyceryl transferase (B2I3A5; by sequence model)
- Acinetobacter baumannii (strain ATCC 17978 / DSM 105126 / CIP 53.77 / LMG 1025 / NCDC KC755 / 5377): lgt, Phosphatidylglycerol--prolipoprotein diacylglyceryl transferase (A3M1X1; by sequence model)
- Acinetobacter baumannii (strain AYE): lgt, Phosphatidylglycerol--prolipoprotein diacylglyceryl transferase (B0V4R4; by sequence model)
- Acinetobacter baumannii (strain SDF): lgt, Phosphatidylglycerol--prolipoprotein diacylglyceryl transferase (B0VL66; by sequence model)
- Acinetobacter baylyi (strain ATCC 33305 / BD413 / ADP1): lgt, Phosphatidylglycerol--prolipoprotein diacylglyceryl transferase (Q6FER4; by sequence model)
- Actinobacillus pleuropneumoniae serotype 3 (strain JL03): lgt, Phosphatidylglycerol--prolipoprotein diacylglyceryl transferase (B0BTH4; by sequence model)
- Actinobacillus pleuropneumoniae serotype 5b (strain L20): lgt, Phosphatidylglycerol--prolipoprotein diacylglyceryl transferase (A3N3I9; by sequence model)
- Actinobacillus pleuropneumoniae serotype 7 (strain AP76): lgt, Phosphatidylglycerol--prolipoprotein diacylglyceryl transferase (B3H2W4; by sequence model)
- Aeromonas hydrophila subsp. hydrophila (strain ATCC 7966 / DSM 30187 / BCRC 13018 / CCUG 14551 / JCM 1027 / KCTC 2358 / NCIMB 9240 / NCTC 8049): lgt, Phosphatidylglycerol--prolipoprotein diacylglyceryl transferase (A0KG31; by sequence model)
- Aeromonas salmonicida (strain A449): lgt, Phosphatidylglycerol--prolipoprotein diacylglyceryl transferase (A4SIW6; by sequence model)
- Agrobacterium fabrum (strain C58 / ATCC 33970) (Agrobacterium tumefaciens (strain C58)): lgt, Phosphatidylglycerol--prolipoprotein diacylglyceryl transferase (Q8UDB4; by sequence model)
- Aliarcobacter butzleri (strain RM4018) (Arcobacter butzleri): lgt, Phosphatidylglycerol--prolipoprotein diacylglyceryl transferase (A8EUA0; by sequence model)
- Aliivibrio fischeri (strain ATCC 700601 / ES114) (Vibrio fischeri): lgt, Phosphatidylglycerol--prolipoprotein diacylglyceryl transferase (Q5E7P2; by sequence model)
- Aliivibrio fischeri (strain MJ11) (Vibrio fischeri): lgt, Phosphatidylglycerol--prolipoprotein diacylglyceryl transferase (B5FA52; by sequence model)
- Aliivibrio salmonicida (strain LFI1238) (Vibrio salmonicida (strain LFI1238)): lgt, Phosphatidylglycerol--prolipoprotein diacylglyceryl transferase (B6EMX8; by sequence model)
- Anaplasma marginale (strain Florida): lgt, Phosphatidylglycerol--prolipoprotein diacylglyceryl transferase (B9KH48; by sequence model)
- Anaplasma marginale (strain St. Maries): lgt, Phosphatidylglycerol--prolipoprotein diacylglyceryl transferase (Q5P9I4; by sequence model)
- Aquifex aeolicus (strain VF5): lgt, Phosphatidylglycerol--prolipoprotein diacylglyceryl transferase (O66627; by sequence model)
- Aromatoleum aromaticum (strain DSM 19018 / LMG 30748 / EbN1) (Azoarcus sp. (strain EbN1)): lgt, Phosphatidylglycerol--prolipoprotein diacylglyceryl transferase (Q5P6E9; by sequence model)
- Azoarcus olearius: lgt, Phosphatidylglycerol--prolipoprotein diacylglyceryl transferase (A1K338; by sequence model)
- Azospirillum brasilense: lgt, Phosphatidylglycerol--prolipoprotein diacylglyceryl transferase (Q8KSV0; by sequence model)
- Azotobacter vinelandii (strain DJ / ATCC BAA-1303): lgt, Phosphatidylglycerol--prolipoprotein diacylglyceryl transferase (C1DK17; by sequence model)
- Bacillus anthracis: lgt, Phosphatidylglycerol--prolipoprotein diacylglyceryl transferase (Q81X52; by sequence model)
- Bacillus anthracis (strain A0248): lgt, Phosphatidylglycerol--prolipoprotein diacylglyceryl transferase (C3P0C9; by sequence model)
- Bacillus anthracis (strain CDC 684 / NRRL 3495): lgt, Phosphatidylglycerol--prolipoprotein diacylglyceryl transferase (C3LED1; by sequence model)
- Bacillus cereus (strain 03BB102): lgt, Phosphatidylglycerol--prolipoprotein diacylglyceryl transferase (C1EZE3; by sequence model)
- Bacillus cereus (strain AH187): lgt, Phosphatidylglycerol--prolipoprotein diacylglyceryl transferase (B7HWY8; by sequence model)
- Bacillus cereus (strain ATCC 10987 / NRS 248): lgt1, Phosphatidylglycerol--prolipoprotein diacylglyceryl transferase 1 (Q72XV7; by sequence model); lgt2, Phosphatidylglycerol--prolipoprotein diacylglyceryl transferase 2 (Q74NQ3; by sequence model)
- Bacillus cereus (strain ATCC 14579 / DSM 31 / CCUG 7414 / JCM 2152 / NBRC 15305 / NCIMB 9373 / NCTC 2599 / NRRL B-3711): lgt, Phosphatidylglycerol--prolipoprotein diacylglyceryl transferase (Q815I7; by sequence model)
- Bacillus cereus (strain B4264): lgt, Phosphatidylglycerol--prolipoprotein diacylglyceryl transferase (B7HEG3; by sequence model)
- Bacillus cereus (strain G9842): lgt, Phosphatidylglycerol--prolipoprotein diacylglyceryl transferase (B7IPS6; by sequence model)
- Bacillus cereus (strain Q1): lgt, Phosphatidylglycerol--prolipoprotein diacylglyceryl transferase (B9J4R6; by sequence model)
- Bacillus cereus (strain ZK / E33L): lgt, Phosphatidylglycerol--prolipoprotein diacylglyceryl transferase (Q631J1; by sequence model)
- Bacillus cytotoxicus (strain DSM 22905 / CIP 110041 / 391-98 / NVH 391-98): lgt, Phosphatidylglycerol--prolipoprotein diacylglyceryl transferase (A7GUU4; by sequence model)
- Bacillus licheniformis (strain ATCC 14580 / DSM 13 / JCM 2505 / CCUG 7422 / NBRC 12200 / NCIMB 9375 / NCTC 10341 / NRRL NRS-1264 / Gibson 46): lgt, Phosphatidylglycerol--prolipoprotein diacylglyceryl transferase (Q65EF1; by sequence model)
- Bacillus mycoides (strain KBAB4) (Bacillus weihenstephanensis): lgt, Phosphatidylglycerol--prolipoprotein diacylglyceryl transferase (A9VQ76; by sequence model)
- Bacillus subtilis (strain 168): lgt, Phosphatidylglycerol--prolipoprotein diacylglyceryl transferase (O34752; by sequence model)
- Bacillus thuringiensis subsp. konkukian (strain 97-27): lgt, Phosphatidylglycerol--prolipoprotein diacylglyceryl transferase (Q6HBC7; by sequence model)
- Bacillus velezensis (strain DSM 23117 / BGSC 10A6 / LMG 26770 / FZB42) (Bacillus amyloliquefaciens subsp. plantarum): lgt, Phosphatidylglycerol--prolipoprotein diacylglyceryl transferase (A7Z972; by sequence model)
- Bacteroides fragilis (strain ATCC 25285 / DSM 2151 / CCUG 4856 / JCM 11019 / LMG 10263 / NCTC 9343 / Onslow / VPI 2553 / EN-2): lgt, Phosphatidylglycerol--prolipoprotein diacylglyceryl transferase (Q5L7B9; by sequence model)
- Bacteroides fragilis (strain YCH46): lgt, Phosphatidylglycerol--prolipoprotein diacylglyceryl transferase (Q64MG9; by sequence model)
- Bacteroides thetaiotaomicron (strain ATCC 29148 / DSM 2079 / JCM 5827 / CCUG 10774 / NCTC 10582 / VPI-5482 / E50): lgt, Phosphatidylglycerol--prolipoprotein diacylglyceryl transferase (Q8A337; by sequence model)
- Bartonella bacilliformis (strain ATCC 35685 / KC583 / Herrer 020/F12,63): lgt, Phosphatidylglycerol--prolipoprotein diacylglyceryl transferase (A1UTG9; by sequence model)
- Bartonella henselae (strain ATCC 49882 / DSM 28221 / CCUG 30454 / Houston 1) (Rochalimaea henselae): lgt, Phosphatidylglycerol--prolipoprotein diacylglyceryl transferase (Q6G2L7; by sequence model)
- Bartonella quintana (strain Toulouse) (Rochalimaea quintana): lgt, Phosphatidylglycerol--prolipoprotein diacylglyceryl transferase (Q6G0F4; by sequence model)
- Bartonella tribocorum (strain DSM 28219 / CCUG 45778 / CIP 105476 / IBS 506): lgt, Phosphatidylglycerol--prolipoprotein diacylglyceryl transferase (A9IRA0; by sequence model)
- Baumannia cicadellinicola subsp. Homalodisca coagulata: lgt, Phosphatidylglycerol--prolipoprotein diacylglyceryl transferase (Q1LSU1; by sequence model)
- Bdellovibrio bacteriovorus (strain ATCC 15356 / DSM 50701 / NCIMB 9529 / HD100): lgt, Phosphatidylglycerol--prolipoprotein diacylglyceryl transferase (P60967; by sequence model)
- Beijerinckia indica subsp. indica (strain ATCC 9039 / DSM 1715 / NCIMB 8712): lgt, Phosphatidylglycerol--prolipoprotein diacylglyceryl transferase (B2IFJ6; by sequence model)
- Bifidobacterium adolescentis (strain ATCC 15703 / DSM 20083 / NCTC 11814 / E194a): lgt, Phosphatidylglycerol--prolipoprotein diacylglyceryl transferase (A1A1J0; by sequence model)
- Bifidobacterium longum (strain DJO10A): lgt, Phosphatidylglycerol--prolipoprotein diacylglyceryl transferase (B3DS08; by sequence model)
- Bifidobacterium longum (strain NCC 2705): lgt, Phosphatidylglycerol--prolipoprotein diacylglyceryl transferase (Q8G692; by sequence model)
- Bifidobacterium longum subsp. infantis (strain ATCC 15697 / DSM 20088 / JCM 1222 / NCTC 11817 / S12): lgt, Phosphatidylglycerol--prolipoprotein diacylglyceryl transferase (B7GRM7; by sequence model)
- Blochmanniella floridana: lgt, Phosphatidylglycerol--prolipoprotein diacylglyceryl transferase (Q7VRF2; by sequence model)
- Bordetella avium (strain 197N): lgt, Phosphatidylglycerol--prolipoprotein diacylglyceryl transferase (Q2KVC1; by sequence model)
- Bordetella bronchiseptica (strain ATCC BAA-588 / NCTC 13252 / RB50) (Alcaligenes bronchisepticus): lgt, Phosphatidylglycerol--prolipoprotein diacylglyceryl transferase (Q7WFQ4; by sequence model)
- Bordetella parapertussis (strain 12822 / ATCC BAA-587 / NCTC 13253): lgt, Phosphatidylglycerol--prolipoprotein diacylglyceryl transferase (Q7W496; by sequence model)
- Bordetella pertussis (strain Tohama I / ATCC BAA-589 / NCTC 13251): lgt, Phosphatidylglycerol--prolipoprotein diacylglyceryl transferase (Q7VUN5; by sequence model)
- Borrelia garinii subsp. bavariensis (strain ATCC BAA-2496 / DSM 23469 / PBi) (Borreliella bavariensis): lgt, Phosphatidylglycerol--prolipoprotein diacylglyceryl transferase (Q661Q7; by sequence model)
- Borreliella afzelii (strain PKo) (Borrelia afzelii): lgt, Phosphatidylglycerol--prolipoprotein diacylglyceryl transferase (Q0SNF2; by sequence model)
- Borreliella burgdorferi (strain ATCC 35210 / DSM 4680 / CIP 102532 / B31) (Borrelia burgdorferi): lgt, Phosphatidylglycerol--prolipoprotein diacylglyceryl transferase (O51337; by sequence model)
- Borreliella burgdorferi (strain ZS7) (Borrelia burgdorferi): lgt, Phosphatidylglycerol--prolipoprotein diacylglyceryl transferase (B7J1T5; by sequence model)
- Bradyrhizobium diazoefficiens (strain JCM 10833 / BCRC 13528 / IAM 13628 / NBRC 14792 / USDA 110): lgt, Phosphatidylglycerol--prolipoprotein diacylglyceryl transferase (Q89DJ5; by sequence model)
- Brucella abortus (strain 2308): lgt, Phosphatidylglycerol--prolipoprotein diacylglyceryl transferase (Q2YLY3; by sequence model)
- Brucella abortus (strain S19): lgt, Phosphatidylglycerol--prolipoprotein diacylglyceryl transferase (B2S6Y9; by sequence model)
- Brucella abortus biovar 1 (strain 9-941): lgt, Phosphatidylglycerol--prolipoprotein diacylglyceryl transferase (Q57BY9; by sequence model)
- Brucella anthropi (strain ATCC 49188 / DSM 6882 / CCUG 24695 / JCM 21032 / LMG 3331 / NBRC 15819 / NCTC 12168 / Alc 37) (Ochrobactrum anthropi): lgt, Phosphatidylglycerol--prolipoprotein diacylglyceryl transferase (A6WZF1; by sequence model)
- Brucella canis (strain ATCC 23365 / NCTC 10854 / RM-666): lgt, Phosphatidylglycerol--prolipoprotein diacylglyceryl transferase (A9M6J4; by sequence model)
- Brucella melitensis biotype 1 (strain ATCC 23456 / CCUG 17765 / NCTC 10094 / 16M): lgt, Phosphatidylglycerol--prolipoprotein diacylglyceryl transferase (Q8YIF6; by sequence model)
- Brucella melitensis biotype 2 (strain ATCC 23457): lgt, Phosphatidylglycerol--prolipoprotein diacylglyceryl transferase (C0REG3; by sequence model)
- Brucella ovis (strain ATCC 25840 / 63/290 / NCTC 10512): lgt, Phosphatidylglycerol--prolipoprotein diacylglyceryl transferase (A5VRQ8; by sequence model)
- Brucella suis (strain ATCC 23445 / NCTC 10510): lgt, Phosphatidylglycerol--prolipoprotein diacylglyceryl transferase (B0CHW7; by sequence model)
- Brucella suis biovar 1 (strain 1330): lgt, Phosphatidylglycerol--prolipoprotein diacylglyceryl transferase (Q8FZF5; by sequence model)
- Buchnera aphidicola subsp. Acyrthosiphon pisum (strain 5A): lgt, Phosphatidylglycerol--prolipoprotein diacylglyceryl transferase (B8D9L7; by sequence model)
- Buchnera aphidicola subsp. Acyrthosiphon pisum (strain APS) (Acyrthosiphon pisum symbiotic bacterium): lgt, Phosphatidylglycerol--prolipoprotein diacylglyceryl transferase (P57514; by sequence model)
- Buchnera aphidicola subsp. Acyrthosiphon pisum (strain Tuc7): lgt, Phosphatidylglycerol--prolipoprotein diacylglyceryl transferase (B8D7W9; by sequence model)
- Buchnera aphidicola subsp. Baizongia pistaciae (strain Bp): lgt, Phosphatidylglycerol--prolipoprotein diacylglyceryl transferase (Q89AC7; by sequence model)
- Buchnera aphidicola subsp. Schizaphis graminum (strain Sg): lgt, Phosphatidylglycerol--prolipoprotein diacylglyceryl transferase (P60968; by sequence model)
- Burkholderia ambifaria (strain ATCC BAA-244 / DSM 16087 / CCUG 44356 / LMG 19182 / AMMD) (Burkholderia cepacia (strain AMMD)): lgt, Phosphatidylglycerol--prolipoprotein diacylglyceryl transferase (Q0BCQ8; by sequence model)
- Burkholderia ambifaria (strain MC40-6): lgt, Phosphatidylglycerol--prolipoprotein diacylglyceryl transferase (B1YUV9; by sequence model)
- Burkholderia cenocepacia (strain ATCC BAA-245 / DSM 16553 / LMG 16656 / NCTC 13227 / J2315 / CF5610) (Burkholderia cepacia (strain J2315)): lgt, Phosphatidylglycerol--prolipoprotein diacylglyceryl transferase (B4E8G3; by sequence model)
- Burkholderia cenocepacia (strain HI2424): lgt, Phosphatidylglycerol--prolipoprotein diacylglyceryl transferase (A0K9N3; by sequence model)
- Burkholderia lata (strain ATCC 17760 / DSM 23089 / LMG 22485 / NCIMB 9086 / R18194 / 383): lgt, Phosphatidylglycerol--prolipoprotein diacylglyceryl transferase (Q39DT1; by sequence model)
- Burkholderia mallei (strain ATCC 23344): lgt, Phosphatidylglycerol--prolipoprotein diacylglyceryl transferase (Q62LG5; by sequence model)
- Burkholderia mallei (strain NCTC 10229): lgt, Phosphatidylglycerol--prolipoprotein diacylglyceryl transferase (A2SAC9; by sequence model)
- Burkholderia mallei (strain NCTC 10247): lgt, Phosphatidylglycerol--prolipoprotein diacylglyceryl transferase (A3MLQ2; by sequence model)
- Burkholderia mallei (strain SAVP1): lgt, Phosphatidylglycerol--prolipoprotein diacylglyceryl transferase (A1V5Y8; by sequence model)
- Burkholderia multivorans (strain ATCC 17616 / 249): lgt, Phosphatidylglycerol--prolipoprotein diacylglyceryl transferase (A9AHH5; by sequence model)
- Burkholderia orbicola (strain AU 1054): lgt, Phosphatidylglycerol--prolipoprotein diacylglyceryl transferase (Q1BUF3; by sequence model)
- Burkholderia orbicola (strain MC0-3): lgt, Phosphatidylglycerol--prolipoprotein diacylglyceryl transferase (B1JWU6; by sequence model)
- Burkholderia pseudomallei (strain 1106a): lgt, Phosphatidylglycerol--prolipoprotein diacylglyceryl transferase (A3NSI9; by sequence model)
- Burkholderia pseudomallei (strain 1710b): lgt, Phosphatidylglycerol--prolipoprotein diacylglyceryl transferase (Q3JV10; by sequence model)
- Burkholderia pseudomallei (strain 668): lgt, Phosphatidylglycerol--prolipoprotein diacylglyceryl transferase (A3N6V2; by sequence model)
- Burkholderia pseudomallei (strain K96243): lgt, Phosphatidylglycerol--prolipoprotein diacylglyceryl transferase (Q63WB7; by sequence model)
- Burkholderia thailandensis (strain ATCC 700388 / DSM 13276 / CCUG 48851 / CIP 106301 / E264): lgt, Phosphatidylglycerol--prolipoprotein diacylglyceryl transferase (Q2T0B4; by sequence model)
- Caldanaerobacter subterraneus subsp. tengcongensis (strain DSM 15242 / JCM 11007 / NBRC 100824 / MB4) (Thermoanaerobacter tengcongensis): lgt, Phosphatidylglycerol--prolipoprotein diacylglyceryl transferase (Q8R980; by sequence model)
- Campylobacter concisus (strain 13826): lgt, Phosphatidylglycerol--prolipoprotein diacylglyceryl transferase (A7ZER3; by sequence model)
- Campylobacter curvus (strain 525.92): lgt, Phosphatidylglycerol--prolipoprotein diacylglyceryl transferase (A7GZR7; by sequence model)
- Campylobacter hominis (strain ATCC BAA-381 / DSM 21671 / CCUG 45161 / LMG 19568 / NCTC 13146 / CH001A): lgt, Phosphatidylglycerol--prolipoprotein diacylglyceryl transferase (A7I1M8; by sequence model)
- Campylobacter jejuni (strain RM1221): lgt, Phosphatidylglycerol--prolipoprotein diacylglyceryl transferase (Q5HW60; by sequence model)
- Campylobacter jejuni subsp. doylei (strain ATCC BAA-1458 / RM4099 / 269.97): lgt, Phosphatidylglycerol--prolipoprotein diacylglyceryl transferase (A7H4X1; by sequence model)
- Campylobacter jejuni subsp. jejuni serotype O:2 (strain ATCC 700819 / NCTC 11168): lgt, Phosphatidylglycerol--prolipoprotein diacylglyceryl transferase (Q9PI98; by sequence model)
- Campylobacter jejuni subsp. jejuni serotype O:23/36 (strain 81-176): lgt, Phosphatidylglycerol--prolipoprotein diacylglyceryl transferase (A1VYC7; by sequence model)
- Campylobacter jejuni subsp. jejuni serotype O:6 (strain 81116 / NCTC 11828): lgt, Phosphatidylglycerol--prolipoprotein diacylglyceryl transferase (A8FKJ4; by sequence model)
- Campylobacter lari (strain RM2100 / D67 / ATCC BAA-1060): lgt, Phosphatidylglycerol--prolipoprotein diacylglyceryl transferase (B9KF57; by sequence model)
- Caulobacter sp. (strain K31): lgt, Phosphatidylglycerol--prolipoprotein diacylglyceryl transferase (B0T8A6; by sequence model)
- Caulobacter vibrioides (strain ATCC 19089 / CIP 103742 / CB 15) (Caulobacter crescentus): lgt, Phosphatidylglycerol--prolipoprotein diacylglyceryl transferase (Q9AAV1; by sequence model)
- Caulobacter vibrioides (strain NA1000 / CB15N) (Caulobacter crescentus): lgt, Phosphatidylglycerol--prolipoprotein diacylglyceryl transferase (B8GZV6; by sequence model)
- Cereibacter sphaeroides (Rhodobacter sphaeroides): lgt, Phosphatidylglycerol--prolipoprotein diacylglyceryl transferase (O33551; by similarity)
- Cereibacter sphaeroides (strain ATCC 17023 / DSM 158 / JCM 6121 / CCUG 31486 / LMG 2827 / NBRC 12203 / NCIMB 8253 / ATH 2.4.1.) (Rhodobacter sphaeroides): lgt, Phosphatidylglycerol--prolipoprotein diacylglyceryl transferase (Q3J661; by sequence model)
- Cereibacter sphaeroides (strain ATCC 17025 / ATH 2.4.3) (Rhodobacter sphaeroides): lgt, Phosphatidylglycerol--prolipoprotein diacylglyceryl transferase (A4WP56; by sequence model)
- Cereibacter sphaeroides (strain ATCC 17029 / ATH 2.4.9) (Rhodobacter sphaeroides): lgt, Phosphatidylglycerol--prolipoprotein diacylglyceryl transferase (A3PG85; by sequence model)
- Cereibacter sphaeroides (strain KD131 / KCTC 12085) (Rhodobacter sphaeroides): lgt, Phosphatidylglycerol--prolipoprotein diacylglyceryl transferase (B9KS10; by sequence model)
- Chlamydia caviae (strain ATCC VR-813 / DSM 19441 / 03DC25 / GPIC) (Chlamydophila caviae): lgt, Phosphatidylglycerol--prolipoprotein diacylglyceryl transferase (Q823E7; by sequence model)
- Chlamydia muridarum (strain MoPn / Nigg): lgt, Phosphatidylglycerol--prolipoprotein diacylglyceryl transferase (Q9PKE2; by sequence model)
- Chlamydia pneumoniae (Chlamydophila pneumoniae): lgt, Phosphatidylglycerol--prolipoprotein diacylglyceryl transferase (Q9K266; by sequence model)
- Chlamydia trachomatis serovar D (strain ATCC VR-885 / DSM 19411 / UW-3/Cx): lgt, Phosphatidylglycerol--prolipoprotein diacylglyceryl transferase (O84254; by sequence model)
- Chlorobaculum tepidum (strain ATCC 49652 / DSM 12025 / NBRC 103806 / TLS) (Chlorobium tepidum): lgt, Phosphatidylglycerol--prolipoprotein diacylglyceryl transferase (Q8KDG0; by sequence model)
- Chloroflexus aggregans (strain MD-66 / DSM 9485): lgt, Phosphatidylglycerol--prolipoprotein diacylglyceryl transferase (B8G5Z3; by sequence model)
- Chloroherpeton thalassium (strain ATCC 35110 / GB-78): lgt, Phosphatidylglycerol--prolipoprotein diacylglyceryl transferase (B3QZ04; by sequence model)
- Chromobacterium violaceum (strain ATCC 12472 / DSM 30191 / JCM 1249 / CCUG 213 / NBRC 12614 / NCIMB 9131 / NCTC 9757 / MK): lgt, Phosphatidylglycerol--prolipoprotein diacylglyceryl transferase (Q7NYJ8; by sequence model)
- Chromohalobacter israelensis (strain ATCC BAA-138 / DSM 3043 / CIP 106854 / NCIMB 13768 / 1H11) (Chromohalobacter salexigens): lgt, Phosphatidylglycerol--prolipoprotein diacylglyceryl transferase (Q1QUD8; by sequence model)
- Citrobacter koseri (strain ATCC BAA-895 / CDC 4225-83 / SGSC4696): lgt, Phosphatidylglycerol--prolipoprotein diacylglyceryl transferase (A8AP43; by sequence model)
- Clostridioides difficile (strain 630) (Peptoclostridium difficile): lgt, Phosphatidylglycerol--prolipoprotein diacylglyceryl transferase (Q182Z4; by sequence model)
- Clostridium acetobutylicum (strain ATCC 824 / DSM 792 / JCM 1419 / IAM 19013 / LMG 5710 / NBRC 13948 / NRRL B-527 / VKM B-1787 / 2291 / W): lgt, Phosphatidylglycerol--prolipoprotein diacylglyceryl transferase (Q97M68; by sequence model)
- Clostridium botulinum (strain 657 / Type Ba4): lgt, Phosphatidylglycerol--prolipoprotein diacylglyceryl transferase (C3KU54; by sequence model)
- Clostridium botulinum (strain ATCC 19397 / Type A): lgt, Phosphatidylglycerol--prolipoprotein diacylglyceryl transferase (A7FYF9; by sequence model)
- Clostridium botulinum (strain Hall / ATCC 3502 / NCTC 13319 / Type A): lgt, Phosphatidylglycerol--prolipoprotein diacylglyceryl transferase (A5I6T8; by sequence model)
- Clostridium botulinum (strain Kyoto / Type A2): lgt, Phosphatidylglycerol--prolipoprotein diacylglyceryl transferase (C1FL83; by sequence model)
- Clostridium botulinum (strain Langeland / NCTC 10281 / Type F): lgt, Phosphatidylglycerol--prolipoprotein diacylglyceryl transferase (A7GIE9; by sequence model)
- Clostridium botulinum (strain Loch Maree / Type A3): lgt, Phosphatidylglycerol--prolipoprotein diacylglyceryl transferase (B1L108; by sequence model)
- Clostridium botulinum (strain Okra / Type B1): lgt, Phosphatidylglycerol--prolipoprotein diacylglyceryl transferase (B1INB4; by sequence model)
- Clostridium kluyveri (strain ATCC 8527 / DSM 555 / NBRC 12016 / NCIMB 10680 / K1): lgt, Phosphatidylglycerol--prolipoprotein diacylglyceryl transferase (A5N0R3; by sequence model)
- Clostridium kluyveri (strain NBRC 12016): lgt, Phosphatidylglycerol--prolipoprotein diacylglyceryl transferase (B9E4L8; by sequence model)
- Clostridium novyi (strain NT): lgt, Phosphatidylglycerol--prolipoprotein diacylglyceryl transferase (A0Q200; by sequence model)
- Clostridium perfringens (strain 13 / Type A): lgt2, Phosphatidylglycerol--prolipoprotein diacylglyceryl transferase 2 (Q8XHH1; by sequence model); lgt1, Phosphatidylglycerol--prolipoprotein diacylglyceryl transferase 1 (Q8XPC4; by sequence model)
- Clostridium tetani (strain Massachusetts / E88): lgt, Phosphatidylglycerol--prolipoprotein diacylglyceryl transferase (Q899D2; by sequence model)
- Corynebacterium aurimucosum (strain ATCC 700975 / DSM 44827 / CIP 107346 / CN-1) (Corynebacterium nigricans): lgt, Phosphatidylglycerol--prolipoprotein diacylglyceryl transferase (C3PHA2; by sequence model)
- Corynebacterium diphtheriae (strain ATCC 700971 / NCTC 13129 / Biotype gravis): lgt, Phosphatidylglycerol--prolipoprotein diacylglyceryl transferase (P60969; by sequence model)
- Corynebacterium efficiens (strain DSM 44549 / YS-314 / AJ 12310 / JCM 11189 / NBRC 100395): lgt, Phosphatidylglycerol--prolipoprotein diacylglyceryl transferase (Q8FP03; by sequence model)
- Corynebacterium glutamicum (strain ATCC 13032 / DSM 20300 / JCM 1318 / BCRC 11384 / CCUG 27702 / LMG 3730 / NBRC 12168 / NCIMB 10025 / NRRL B-2784 / 534): lgt, Phosphatidylglycerol--prolipoprotein diacylglyceryl transferase (Q8NNU2; by sequence model)
- Corynebacterium glutamicum (strain R): lgt, Phosphatidylglycerol--prolipoprotein diacylglyceryl transferase (A4QFF5; by sequence model)
- Coxiella burnetii (strain CbuG_Q212) (Coxiella burnetii (strain Q212)): lgt, Phosphatidylglycerol--prolipoprotein diacylglyceryl transferase (B6IYW0; by sequence model)
- Coxiella burnetii (strain CbuK_Q154) (Coxiella burnetii (strain Q154)): lgt, Phosphatidylglycerol--prolipoprotein diacylglyceryl transferase (B6J4N9; by sequence model)
- Coxiella burnetii (strain Dugway 5J108-111): lgt, Phosphatidylglycerol--prolipoprotein diacylglyceryl transferase (A9KF59; by sequence model)
- Coxiella burnetii (strain RSA 331 / Henzerling II): lgt, Phosphatidylglycerol--prolipoprotein diacylglyceryl transferase (A9N982; by sequence model)
- Coxiella burnetii (strain RSA 493 / Nine Mile phase I): lgt, Phosphatidylglycerol--prolipoprotein diacylglyceryl transferase (Q83BG0; by sequence model)
- Cronobacter sakazakii (strain ATCC BAA-894) (Enterobacter sakazakii): lgt, Phosphatidylglycerol--prolipoprotein diacylglyceryl transferase (A7MR30; by sequence model)
- Cupriavidus metallidurans (strain ATCC 43123 / DSM 2839 / NBRC 102507 / CH34) (Ralstonia metallidurans): lgt, Phosphatidylglycerol--prolipoprotein diacylglyceryl transferase (Q1LJK1; by sequence model)
- Cupriavidus necator (strain ATCC 17699 / DSM 428 / KCTC 22496 / NCIMB 10442 / H16 / Stanier 337) (Ralstonia eutropha): lgt, Phosphatidylglycerol--prolipoprotein diacylglyceryl transferase (Q0K7G0; by sequence model)
- Cupriavidus pinatubonensis (strain JMP 134 / LMG 1197) (Cupriavidus necator (strain JMP 134)): lgt, Phosphatidylglycerol--prolipoprotein diacylglyceryl transferase (Q475B0; by sequence model)
- Cupriavidus taiwanensis (strain DSM 17343 / BCRC 17206 / CCUG 44338 / CIP 107171 / LMG 19424 / R1) (Ralstonia taiwanensis (strain LMG 19424)): lgt, Phosphatidylglycerol--prolipoprotein diacylglyceryl transferase (B3R646; by sequence model)
- Cutibacterium acnes (strain DSM 16379 / KPA171202) (Propionibacterium acnes): lgt, Phosphatidylglycerol--prolipoprotein diacylglyceryl transferase (Q6A8N5; by sequence model)
- Dechloromonas aromatica (strain RCB): lgt, Phosphatidylglycerol--prolipoprotein diacylglyceryl transferase (Q47JC1; by sequence model)
- Dehalococcoides mccartyi (strain ATCC BAA-2100 / JCM 16839 / KCTC 5957 / BAV1): lgt, Phosphatidylglycerol--prolipoprotein diacylglyceryl transferase (A5FQU1; by sequence model)
- Dehalococcoides mccartyi (strain ATCC BAA-2266 / KCTC 15142 / 195) (Dehalococcoides ethenogenes (strain 195)): lgt, Phosphatidylglycerol--prolipoprotein diacylglyceryl transferase (Q3Z7W0; by sequence model)
- Dehalococcoides mccartyi (strain CBDB1): lgt, Phosphatidylglycerol--prolipoprotein diacylglyceryl transferase (Q3ZXW0; by sequence model)
- Deinococcus radiodurans (strain ATCC 13939 / DSM 20539 / JCM 16871 / CCUG 27074 / LMG 4051 / NBRC 15346 / NCIMB 9279 / VKM B-1422 / R1): lgt, Phosphatidylglycerol--prolipoprotein diacylglyceryl transferase (Q9RW62; by sequence model)
- Desulfotalea psychrophila (strain LSv54 / DSM 12343): lgt, Phosphatidylglycerol--prolipoprotein diacylglyceryl transferase (Q6APZ3; by sequence model)
- Ectopseudomonas mendocina (strain ymp) (Pseudomonas mendocina): lgt, Phosphatidylglycerol--prolipoprotein diacylglyceryl transferase (A4Y045; by sequence model)
- Ehrlichia canis (strain Jake): lgt, Phosphatidylglycerol--prolipoprotein diacylglyceryl transferase (Q3YQU4; by sequence model)
- Ehrlichia ruminantium (strain Gardel): lgt, Phosphatidylglycerol--prolipoprotein diacylglyceryl transferase (Q5FGK0; by sequence model)
- Ehrlichia ruminantium (strain Welgevonden): lgt, Phosphatidylglycerol--prolipoprotein diacylglyceryl transferase (P69833; by sequence model)
- Enterobacter sp. (strain 638): lgt, Phosphatidylglycerol--prolipoprotein diacylglyceryl transferase (A4WE04; by sequence model)
- Enterococcus faecalis (strain ATCC 700802 / V583): lgt, Phosphatidylglycerol--prolipoprotein diacylglyceryl transferase (Q834C0; by sequence model)
- Erwinia tasmaniensis (strain DSM 17950 / CFBP 7177 / CIP 109463 / NCPPB 4357 / Et1/99): lgt, Phosphatidylglycerol--prolipoprotein diacylglyceryl transferase (B2VFU8; by sequence model)
- Erythrobacter litoralis (strain HTCC2594): lgt, Phosphatidylglycerol--prolipoprotein diacylglyceryl transferase (Q2N786; by sequence model)
